superpathway of ergosterol biosynthesis I
GO-CAM causal activity model. Organism: Saccharomyces cerevisiae S288C.

Activities:
1. acetyl-CoA C-acetyltransferase activity, enabled by ERG10 [automatically integrated combinatorial: GO_REF:0000123]
   acetyl-CoA(4-) => acetoacetyl-CoA(4-) + coenzyme A(4-) [GO_REF:0000123]
   occurs in: cytosol [GO_REF:0000123]
   part of: ergosterol biosynthetic process [GO_REF:0000123]

2. hydroxymethylglutaryl-CoA synthase activity, enabled by ERG13 [automatically integrated combinatorial: GO_REF:0000123]
   water + acetoacetyl-CoA(4-) + acetyl-CoA(4-) => hydron + (3S)-3-hydroxy-3-methylglutaryl-CoA(5-) + coenzyme A(4-) [GO_REF:0000123]
   occurs in: cytosol [GO_REF:0000123]
   part of: ergosterol biosynthetic process [GO_REF:0000123]

3. hydroxymethylglutaryl-CoA reductase (NADPH) activity, enabled by HMG2 [automatically integrated combinatorial: GO_REF:0000123]
   (3S)-3-hydroxy-3-methylglutaryl-CoA(5-) + hydron + NADPH(4-) => (R)-mevalonate + coenzyme A(4-) + NADP(3-) [GO_REF:0000123]
   occurs in: cytosol [GO_REF:0000123]
   part of: ergosterol biosynthetic process [GO_REF:0000123]

4. hydroxymethylglutaryl-CoA reductase (NADPH) activity, enabled by HMG1 [automatically integrated combinatorial: GO_REF:0000123]
   hydron + (3S)-3-hydroxy-3-methylglutaryl-CoA(5-) + NADPH(4-) => (R)-mevalonate + coenzyme A(4-) + NADP(3-) [GO_REF:0000123]
   occurs in: cytosol [GO_REF:0000123]
   part of: ergosterol biosynthetic process [GO_REF:0000123]

5. mevalonate kinase activity, enabled by ERG12 [automatically integrated combinatorial: GO_REF:0000123]
   ATP(4-) + (R)-mevalonate => hydron + ADP(3-) + (R)-5-phosphonatomevalonate(3-) [GO_REF:0000123]
   occurs in: cytosol [GO_REF:0000123]
   part of: ergosterol biosynthetic process [GO_REF:0000123]

6. phosphomevalonate kinase activity, enabled by ERG8 [automatically integrated combinatorial: GO_REF:0000123]
   ATP(4-) + (R)-5-phosphonatomevalonate(3-) => ADP(3-) + (R)-5-diphosphonatomevalonate(4-) [GO_REF:0000123]
   occurs in: cytosol [GO_REF:0000123]
   part of: ergosterol biosynthetic process [GO_REF:0000123]

7. diphosphomevalonate decarboxylase activity, enabled by MVD1 [automatically integrated combinatorial: GO_REF:0000123]
   ATP(4-) + (R)-5-diphosphonatomevalonate(4-) => isopentenyl diphosphate(3-) + carbon dioxide + hydrogenphosphate + ADP(3-) [GO_REF:0000123]
   occurs in: cytosol [GO_REF:0000123]
   part of: ergosterol biosynthetic process [GO_REF:0000123]

8. isopentenyl-diphosphate delta-isomerase activity, enabled by IDI1 [automatically integrated combinatorial: GO_REF:0000123]
   isopentenyl diphosphate(3-) => prenyl diphosphate(3-) [GO_REF:0000123]
   occurs in: cytosol [GO_REF:0000123]
   part of: ergosterol biosynthetic process [GO_REF:0000123]

9. dimethylallyltranstransferase activity, enabled by ERG20 [automatically integrated combinatorial: GO_REF:0000123]
   isopentenyl diphosphate(3-) + prenyl diphosphate(3-) => diphosphoric acid + geranyl diphosphate(3-) [GO_REF:0000123]
   occurs in: cytosol [GO_REF:0000123]
   part of: ergosterol biosynthetic process [GO_REF:0000123]

10. (2E,6E)-farnesyl diphosphate synthase activity, enabled by ERG20 [automatically integrated combinatorial: GO_REF:0000123]
   isopentenyl diphosphate(3-) + geranyl diphosphate(3-) => 2-trans,6-trans-farnesyl diphosphate(3-) + diphosphoric acid [GO_REF:0000123]
   occurs in: cytosol [GO_REF:0000123]
   part of: ergosterol biosynthetic process [GO_REF:0000123]

11. squalene synthase [NAD(P)H] activity, enabled by ERG9 [automatically integrated combinatorial: GO_REF:0000123]
   2-trans,6-trans-farnesyl diphosphate(3-) => diphosphoric acid + presqualene diphosphate(3-) [GO_REF:0000123]
   occurs in: cytosol [GO_REF:0000123]
   part of: ergosterol biosynthetic process [GO_REF:0000123]

12. squalene synthase [NAD(P)H] activity, enabled by ERG9 [automatically integrated combinatorial: GO_REF:0000123]
   NAD(P)H + hydron + presqualene diphosphate(3-) => NAD(P)(+) + squalene + diphosphoric acid [GO_REF:0000123]
   occurs in: cytosol [GO_REF:0000123]
   part of: ergosterol biosynthetic process [GO_REF:0000123]

13. squalene monooxygenase activity, enabled by ERG1 [automatically integrated combinatorial: GO_REF:0000123]
   dioxygen + squalene + hydrogen donor => hydrogen acceptor + water + (S)-2,3-epoxysqualene [GO_REF:0000123]
   occurs in: cytosol [GO_REF:0000123]
   part of: ergosterol biosynthetic process [GO_REF:0000123]

14. lanosterol synthase activity, enabled by ERG7 [automatically integrated combinatorial: GO_REF:0000123]
   (S)-2,3-epoxysqualene => lanosterol [GO_REF:0000123]
   occurs in: cytosol [GO_REF:0000123]
   part of: ergosterol biosynthetic process [GO_REF:0000123]

15. sterol 14-demethylase activity, enabled by ERG11 [automatically integrated combinatorial: GO_REF:0000123]
   hydron + dioxygen + lanosterol + NADPH(4-) => water + formate + 4,4-dimethyl-5alpha-cholesta-8,14,24-trien-3beta-ol + NADP(3-) [GO_REF:0000123]
   occurs in: cytosol [GO_REF:0000123]
   part of: ergosterol biosynthetic process [GO_REF:0000123]

16. Delta14-sterol reductase activity, enabled by ERG24 [automatically integrated combinatorial: GO_REF:0000123]
   hydron + 4,4-dimethyl-5alpha-cholesta-8,14,24-trien-3beta-ol + NADPH(4-) => 14-demethyllanosterol + NADP(3-) [GO_REF:0000123]
   occurs in: cytosol [GO_REF:0000123]
   part of: ergosterol biosynthetic process [GO_REF:0000123]

17. C-4 methylsterol oxidase activity, enabled by ERG25 [automatically integrated combinatorial: GO_REF:0000123]
   NAD(P)H + dioxygen + 14-demethyllanosterol => NAD(P)(+) + water + 4alpha-hydroxymethyl-4beta-methylzymosterol [GO_REF:0000123]
   occurs in: cytosol [GO_REF:0000123]
   part of: ergosterol biosynthetic process [GO_REF:0000123]

18. C-4 methylsterol oxidase activity, enabled by ERG25 [automatically integrated combinatorial: GO_REF:0000123]
   NAD(P)H + dioxygen + 4alpha-hydroxymethyl-4beta-methylzymosterol => NAD(P)(+) + water + 4beta-methylzymosterol-4-carbaldehyde [GO_REF:0000123]
   occurs in: cytosol [GO_REF:0000123]
   part of: ergosterol biosynthetic process [GO_REF:0000123]

19. C-4 methylsterol oxidase activity, enabled by ERG25 [automatically integrated combinatorial: GO_REF:0000123]
   NAD(P)H + dioxygen + 4beta-methylzymosterol-4-carbaldehyde => NAD(P)(+) + water + 4beta-methylzymosterol-4alpha-carboxylate [GO_REF:0000123]
   occurs in: cytosol [GO_REF:0000123]
   part of: ergosterol biosynthetic process [GO_REF:0000123]

20. 3-beta-hydroxysteroid dehydrogenase [NAD(P)+]/C4-decarboxylase activity, enabled by ERG26 [automatically integrated combinatorial: GO_REF:0000123]
   NAD(P)(+) + 4beta-methylzymosterol-4alpha-carboxylate => NAD(P)H + 3-dehydro-4alpha-methylzymosterol + carbon dioxide [GO_REF:0000123]
   occurs in: cytosol [GO_REF:0000123]
   part of: ergosterol biosynthetic process [GO_REF:0000123]

21. 3-beta-hydroxysteroid 3-dehydrogenase (NADP+) activity, enabled by ERG27 [automatically integrated combinatorial: GO_REF:0000123]
   3-dehydro-4alpha-methylzymosterol + hydron + NADPH(4-) => 4alpha-methylzymosterol + NADP(3-) [GO_REF:0000123]
   occurs in: cytosol [GO_REF:0000123]
   part of: ergosterol biosynthetic process [GO_REF:0000123]

22. C-4 methylsterol oxidase activity, enabled by ERG25 [automatically integrated combinatorial: GO_REF:0000123]
   NAD(P)H + dioxygen + 4alpha-methylzymosterol => NAD(P)(+) + 4alpha-hydroxymethylzymosterol + water [GO_REF:0000123]
   occurs in: cytosol [GO_REF:0000123]
   part of: ergosterol biosynthetic process [GO_REF:0000123]

23. C-4 methylsterol oxidase activity, enabled by ERG25 [automatically integrated combinatorial: GO_REF:0000123]
   NAD(P)H + 4alpha-hydroxymethylzymosterol + dioxygen => NAD(P)(+) + 4alpha-formylzymosterol + water [GO_REF:0000123]
   occurs in: cytosol [GO_REF:0000123]
   part of: ergosterol biosynthetic process [GO_REF:0000123]

24. C-4 methylsterol oxidase activity, enabled by ERG25 [automatically integrated combinatorial: GO_REF:0000123]
   NAD(P)H + 4alpha-formylzymosterol + dioxygen => NAD(P)(+) + 4alpha-carboxyzymosterol(1-) + water [GO_REF:0000123]
   occurs in: cytosol [GO_REF:0000123]
   part of: ergosterol biosynthetic process [GO_REF:0000123]

25. 3-beta-hydroxysteroid dehydrogenase [NAD(P)+]/C4-decarboxylase activity, enabled by ERG26 [automatically integrated combinatorial: GO_REF:0000123]
   NAD(P)(+) + 4alpha-carboxyzymosterol(1-) => NAD(P)H + carbon dioxide + zymosterone [GO_REF:0000123]
   occurs in: cytosol [GO_REF:0000123]
   part of: ergosterol biosynthetic process [GO_REF:0000123]

26. 3-beta-hydroxysteroid 3-dehydrogenase (NADP+) activity, enabled by ERG27 [automatically integrated combinatorial: GO_REF:0000123]
   hydron + zymosterone + NADPH(4-) => zymosterol + NADP(3-) [GO_REF:0000123]
   occurs in: cytosol [GO_REF:0000123]
   part of: ergosterol biosynthetic process [GO_REF:0000123]

27. sterol 24-C-methyltransferase activity, enabled by ERG6 [automatically integrated combinatorial: GO_REF:0000123]
   zymosterol + S-adenosyl-L-methionine zwitterion => hydron + fecosterol + S-adenosyl-L-homocysteine zwitterion [GO_REF:0000123]
   occurs in: cytosol [GO_REF:0000123]
   part of: ergosterol biosynthetic process [GO_REF:0000123]

28. activity of ERG2 [automatically integrated combinatorial: GO_REF:0000123]
   fecosterol => 9xi-episterol [GO_REF:0000123]
   occurs in: cytosol [GO_REF:0000123]
   part of: ergosterol biosynthetic process [GO_REF:0000123]

29. delta7-sterol 5(6)-desaturase activity, enabled by ERG3 [automatically integrated combinatorial: GO_REF:0000123]
   hydron + dioxygen + 9xi-episterol + NADPH(4-) => water + ergosta-5,7,24(28)-trien-3beta-ol + NADP(3-) [GO_REF:0000123]
   occurs in: cytosol [GO_REF:0000123]
   part of: ergosterol biosynthetic process [GO_REF:0000123]

30. activity of ERG5 [automatically integrated combinatorial: GO_REF:0000123]
   hydron + dioxygen + ergosta-5,7,24(28)-trien-3beta-ol + NADPH(4-) => water + ergosta-5,7,22,24(28)-tetraen-3beta-ol + NADP(3-) [GO_REF:0000123]
   occurs in: cytosol [GO_REF:0000123]
   part of: ergosterol biosynthetic process [GO_REF:0000123]

31. Delta24(24-1) sterol reductase activity, enabled by ERG4 [automatically integrated combinatorial: GO_REF:0000123]
   hydron + ergosta-5,7,22,24(28)-tetraen-3beta-ol + NADPH(4-) => ergosterol + NADP(3-) [GO_REF:0000123]
   occurs in: cytosol [GO_REF:0000123]
   part of: ergosterol biosynthetic process [GO_REF:0000123]

Gene products: ERG1, ERG10, ERG11, ERG12, ERG13, ERG2, ERG20, ERG24, ERG25, ERG26, ERG27, ERG3, ERG4, ERG5, ERG6, ERG7, ERG8, ERG9, HMG1, HMG2, IDI1, MVD1